Organism: Escherichia coli (strain 55989 / EAEC)

Member: S-adenosylmethionine:tRNA ribosyltransferase-isomerase, gene queA (EC55989_0414), UniProt B7L638, EC 2.4.99.17
  7-aminomethyl-7-carbaguanosine(34) in tRNA + S-adenosyl-L-methionine = epoxyqueuosine(34) in tRNA + adenine + L-methionine + 2 H(+) [RHEA:32155]
  Location: Cytoplasm
  Function: Transfers and isomerizes the ribose moiety from AdoMet to the 7-aminomethyl group of 7-deazaguanine (preQ1-tRNA) to give epoxyqueuosine (oQ-tRNA).
  Evidence for the pathway: by sequence model
Member: NADPH-dependent 7-cyano-7-deazaguanine reductase, gene queF (EC55989_3073), UniProt B7LEX4, EC 1.7.1.13
  7-aminomethyl-7-carbaguanine + 2 NADP(+) = 7-cyano-7-carbaguanine + 2 NADPH + 3 H(+) [RHEA:13409]
  Location: Cytoplasm
  Evidence for the pathway: by sequence model
Member: Queuine tRNA-ribosyltransferase, gene tgt (EC55989_0415), UniProt B7L639, EC 2.4.2.29
  7-aminomethyl-7-carbaguanine + guanosine(34) in tRNA = 7-aminomethyl-7-carbaguanosine(34) in tRNA + guanine [RHEA:24104]
  Cofactors: Zn(2+)
  Evidence for the pathway: by sequence model

Pathway: tRNA-queuosine biosynthesis (trna modification) in Escherichia coli (strain 55989 / EAEC).
